Enzyme: aldose reductase
EC 1.1.1.21
Class: Oxidoreductases > Acting on the CH-OH group of donors > With NAD+ or NADP+ as acceptor
Systematic name: alditol:NAD(P)+ 1-oxidoreductase
Also called: polyol dehydrogenase (NADP+); ALR2; alditol:NADP+ oxidoreductase; alditol:NADP+ 1-oxidoreductase; NADPH-aldopentose reductase; NADPH-aldose reductase; aldehyde reductase (misleading)

Reaction
alditol + NAD(P)+ = aldose + NAD(P)H + H+

Reactions in KEGG
6-Lactoyl-5,6,7,8-tetrahydropterin + NADP+ <=> 6-Pyruvoyltetrahydropterin + NADPH + H+ (R04285)
Glycerol + NADP+ <=> D-Glyceraldehyde + NADPH + H+ (R01041)
Lactaldehyde + NAD+ <=> Methylglyoxal + NADH + H+ (R02531)
Propane-1,2-diol + NADP+ <=> Lactaldehyde + NADPH + H+ (R02577)
Tetrahydrobiopterin + NADP+ <=> 6-(1'-Hydroxy-2'-oxopropyl)-tetrahydropterin + NADPH + H+ (R11764)
Glycerol + NAD+ <=> D-Glyceraldehyde + NADH + H+ (R01036)
D-Galactose + NADH + H+ <=> Galactitol + NAD+ (R01093)
D-Galactose + NADPH + H+ <=> Galactitol + NADP+ (R01095)
Xylitol + NADP+ <=> D-Xylose + NADPH + H+ (R01431)
L-Arabitol + NAD+ <=> L-Arabinose + NADH + H+ (R01758)
L-Arabitol + NADP+ <=> L-Arabinose + NADPH + H+ (R01759)
D-Sorbitol + NADP+ <=> alpha-D-Glucose + NADPH + H+ (R01787)
Alditol + NAD+ <=> Aldose + NADH + H+ (R02819)
Alditol + NADP+ <=> Aldose + NADPH + H+ (R02820)

Substrates
alditol; NAD+; NADP+

Products
aldose; NADH; NADPH; H+

Pathways
Pentose and glucuronate interconversions (map00040)
Fructose and mannose metabolism (map00051)
Galactose metabolism (map00052)
Glycerolipid metabolism (map00561)
Folate biosynthesis (map00790)
Metabolic pathways (map01100)

Comment
Has wide specificity.

Orthologs
aldehyde reductase (AKR1B, K00011): human AKR1B1, AKR1B15, AKR1B10

History
EC 1.1.1.21 created 1961 (EC 1.1.1.139 created 1972, incorporated 1978), modified 2019

References
Attwood MA and Doughty CC. Purification and properties of calf liver aldose reductase. Biochim Biophys Acta 370:358-68 (1974) PMID:4216364
Boghosian RA and McGuinness ET. Affinity purification and properties of porcine brain aldose reductase. Biochim Biophys Acta 567:278-86 (1979) PMID:36151
HERS HG. [Aldose reductase.] Biochim Biophys Acta 37:120-6 (1960) PMID:14401390
Scher BM and Horecker BL. Pentose metabolism in Candida. 3. The triphosphopyridine nucleotide-specific polyol dehydrogenase of Candida utilis. Arch Biochem Biophys 116:117-28 (1966) PMID:4381350
